Ortholog: tumor necrosis factor receptor superfamily member 13B
KEGG ortholog K05150
Symbol: TNFRSF13B, TACI, CD267

Pathways:
Cytokine-cytokine receptor interaction (map04060)
Intestinal immune network for IgA production (map04672)
Primary immunodeficiency (map05340)

Diseases:
Common variable immunodeficiency (H00088)

Functional classification:
KEGG Orthology (KO) > Brite Hierarchies > Protein families: signaling and cellular processes > Cytokine receptors
KEGG Orthology (KO) > Brite Hierarchies > Protein families: signaling and cellular processes > CD molecules
Cytokine receptors > Tumor necrosis factor receptors > TNF receptor superfamily
CD molecules > Proteins

Genes in model organisms:
Homo sapiens (human): TNFRSF13B
Mus musculus (house mouse): Tnfrsf13b
Rattus norvegicus (rat): Tnfrsf13b
Danio rerio (zebrafish): tnfrsf13b

References:
von Bulow GU and Bram RJ. NF-AT activation induced by a CAML-interacting member of the tumor necrosis factor receptor superfamily. Science 278:138-41 (1997) PMID:9311921
